Tyrosine, Tryptophan, and Phenylalanine Metabolism in Thermotoga maritima MSB8
Subsystem of Published model T_Maritima, a genome-scale metabolic model of Thermotoga maritima MSB8. It holds 13 reactions and 14 genes.
The model file names no subsystems; reactions are grouped by the subsystem or pathway that their identifiers have in BiGG, VMH, KEGG or MetaCyc, so a group may be only a fragment of its pathway.

1. 3-deoxy-D-arabino-heptulosonate 7-phosphate synthetase (DDPA), EC 2.5.1.54
   D-Erythrose 4-phosphate + H2O + Phosphoenolpyruvate → 2-Dehydro-3-deoxy-D-arabino-heptonate 7-phosphate + Phosphate  (cytoplasm)
   Genes: TM_0343

2. 3-dehydroquinate synthase (DHQS), EC 4.2.3.4
   2-Dehydro-3-deoxy-D-arabino-heptonate 7-phosphate → 3-Dehydroquinate + Phosphate  (cytoplasm)
   Genes: TM_0348

3. indole-3-glycerol-phosphate synthase (IGPS), EC 4.1.1.48
   1-(2-Carboxyphenylamino)-1-deoxy-D-ribulose 5-phosphate + H+ → C'-(3-Indolyl)-glycerol 3-phosphate + CO2 + H2O  (cytoplasm)
   Genes: TM_0140

4. tryptophan synthase (indoleglycerol phosphate) (TRPS3), EC 4.1.2.8, 4.2.1.20
   C'-(3-Indolyl)-glycerol 3-phosphate → Glyceraldehyde 3-phosphate + Indole  (cytoplasm)
   Genes: TM_0137

5. tryptophan synthase (indole) (TRPS2), EC 4.2.1.122, 4.2.1.20
   Indole + L-Serine → H2O + L-Tryptophan  (cytoplasm)
   Genes: TM_0138 or TM_0539

6. phenylalanine transaminase (PHETA1), EC 2.6.1.1, 2.6.1.5, 2.6.1.57
   2-Oxoglutarate + L-Phenylalanine ⇌ L-Glutamate + Phenylpyruvate  (cytoplasm)
   Genes: TM_1040 or (TM_1698 or TM_1255)

7. tyrosine transaminase (TYRTA), EC 2.6.1.1, 2.6.1.5, 2.6.1.57
   2-Oxoglutarate + L-Tyrosine ⇌ 3-(4-Hydroxyphenyl)pyruvate + L-Glutamate  (cytoplasm)
   Genes: TM_1040 or (TM_1698 or TM_1255)

8. shikimate dehydrogenase (SHK3Dr), EC 1.1.1.25, 1.1.1.282
   3-Dehydroshikimate + H+ + NADPH ⇌ NADP+ + Shikimate  (cytoplasm)
   Genes: TM_0346

9. shikimate kinase (SHKK), EC 2.7.1.71
   ATP + Shikimate → ADP + H+ + Shikimate 5-phosphate  (cytoplasm)
   Genes: TM_0348

10. 3-phosphoshikimate 1-carboxyvinyltransferase (PSCVT), EC 2.5.1.19
   Phosphoenolpyruvate + Shikimate 5-phosphate ⇌ 5-O-(1-Carboxyvinyl)-3-phosphoshikimate + Phosphate  (cytoplasm)
   Genes: TM_0345

11. chorismate synthase (CHORS), EC 4.2.3.5
   5-O-(1-Carboxyvinyl)-3-phosphoshikimate → chorismate + Phosphate  (cytoplasm)
   Genes: TM_0347

12. anthranilate synthase (ANS), EC 4.1.3.27
   chorismate + L-Glutamine → Anthranilate + L-Glutamate + H+ + Pyruvate  (cytoplasm)
   Genes: TM_0141 or TM_0142

13. anthranilate phosphoribosyltransferase (ANPRT), EC 2.4.2.18
   Anthranilate + 5-Phospho-alpha-D-ribose 1-diphosphate → Diphosphate + N-(5-Phospho-D-ribosyl)anthranilate  (cytoplasm)
   Genes: TM_0142 or TM_0141